Organism: Homo sapiens

Ligands in cell-cell communication lists:
- A0A0C4DG17: listed by OmniPath ligrecextra
- RPSA (Small ribosomal subunit protein uS2): listed by Baccin 2019 (via LIANA); most lists have ligand and receptor the other way round

Receptor: PRND
Protein name: Prion-like protein doppel